Automatic matches of the figure's words to Homo sapiens gene names (unchecked): MAPK11, MAPK13, NFKB2, REL, RELA, RELB, ADAM17, AKT2, AKT3, AKT1, NFKB1, MAPK10, FOS, FOSB, FOSL2, JUN, JUNB, JUND, FOSL1, TRPC4, TRPC1, MAPK8, MAPK9, IL18, MYEF2, MMP9, NAMPT, NOX4, CYBB, EGFR, MAPK3, MAPK1, CHUK, IKBKB, IKBKG, CA2, CAMK2B, TRAF3IP2, MAPK12, PRKCA, NRAS, KRAS, HRAS, RHOA, MTOR, ATR, SRC, TGFB1, TGFB3, GNAQ, MAPK14, TGFB2, SIRPA, FGF2, EDN1

Caption: ANG II induces cardiac hypertrophy by multiple means involving direct actions on cardiac myocytes (cm) or the release of paracrine factors from other cell types, such as endothelial cells and fibroblasts/myofibroblasts. Developments within the last 5 yr are noted in darker text and are highlighted here. Three processes are dominant in cardiac myocytes: canonical signaling, transactivation of EGFR, and inflammatory signaling. The later may involve other cell types as the source of ROS. For canonical signaling, Gα13 was recently shown to regulate RhoA activation that was linked to activation of myocardin-related transcription factors. A background Ca2+ entry pathway formed by TRPC1 and TRPC4 channels was also implicated in ANG II-induced cardiac hypertrophy via canonical means. AT1R may couple to cardiac hypertrophy as a mechanosensor for increased blood pressure (BP) via β-arrestin 2 biased signaling that involves activation of Src and ERK1/2. As a mechanosensor, AT1R may conceivably activate canonical signaling as well. Inflammation is driven by Nox4- and Nox2-derived ROS that leads to the engagement of a number of processes that sustain hypertrophic signaling, such as the downregulation of the TLR4 inhibitor, SIRPA, as well as the activation of RhoA and Akt/mTOR signaling. Mitochondria are an additional source of ROS for cardiac hypertrophy (MitoROS). The adaptor molecule CIKS may couple AT1R to cardiac hypertrophy and fibrosis, downstream of Nox2 activation. ANG II enhances expression and activation of CIKS in cardiac myocytes leading to IKK/NF-κB and JNK/AP-1 activation and subsequent induction of MMP-9 and IL-18, a growth factor for cardiac myocytes. Secreted Nampt from cardiac myocytes, as well as the generation and activation of the immunoproteasome, may also contribute to ANG II-induced cardiac hypertrophy. In response to ANG II, endothelial cells release ET-1 and inflammatory cytokines that induce cardiac myocyte hypertrophy. Activated fibroblasts stimulate hypertrophy by releasing FGF-2, fibulin-2, TGF-β, and exosomes that are enriched in passenger strand miR-21*.
Paper: Angiotensin II Signal Transduction: An Update on Mechanisms of Physiology and Pathophysiology. Steven J. Forrester, et al. Physiol Rev. 2018 Jul 1;98(3):1627-1738. PMC6335102, FIGURE 8
Pathway figure: ANG II induces cardiac hypertrophy by multiple means involving direct actions on cardiac myocytes (cm) or the release of paracrine factors from other cell types, such as endothelial cells and fibroblasts/myofibroblasts
